GX (cpd16383) in ModelSEED biochemistry

formula C10H15N2O, charge 1, mass 179.0; SMILES Cc1cccc(C)c1NC(=O)C[NH3+]; InChIKey IXYVBZOSGGJWCW-UHFFFAOYSA-O

Synonyms: Glycinexylidide

KEGG C16569

Formed in:
- Monoethylglycinexylidide => GX (rxn11824)
- 2,6-DMA => GX (rxn11827)